Curated chemical-gene interactions, Comparative Toxicogenomics Database
Organism: Bos taurus

The compound binds to protein:
- ALB (PMID 38176484)

The compound results in decreased activity of protein:
- CYP2A6 (PMID 16009655)

Compound: Indigo Carmine (MeSH D007203)
